One subsystem of Recon 2, a genome-scale metabolic model of Homo sapiens, version 2.04: 27 reactions and 31 genes.

reaction | equation | compartment | EC | gene rule | PMID
Fucokinase | ATP + L-fucose -> ADP + proton + L-Fucose 1-phosphate | cytosol | 2.7.1.52 | FCSK | -
fucose-1-phosphate guanylyltransferase | proton + GTP + L-Fucose 1-phosphate <-> Diphosphate + GDP-L-fucose(2-) | cytosol | 2.7.7.30 | (FPGT) or (TNNI3K) | -
hexokinase (D-mannose:ATP) | ATP + D-Mannose -> ADP + proton + D-Mannose 6-phosphate | cytosol | 2.7.1.7 | (HK1) or (GCK) or (HK1) or (GCK) or (HK1) or (HK2) or (HK1) or (HK1) or (HK3) or (HKDC1) or (GCK) | 4557975
mannose-6-phosphate isomerase | D-Mannose 6-phosphate <-> D-Fructose 6-phosphate | cytosol | 5.3.1.8 | MPI | -
6-phosphofructo-2-kinase | ATP + D-Fructose 6-phosphate -> ADP + proton + beta-D-fructofuranose 2,6-bisphosphate(4-) | cytosol | 2.7.1.105 | (PFKFB4) or (PFKFB1) or (PFKFB3) or (PFKFB2) | -
Fructose-2,6-bisphosphate 2-phosphatase | Water + beta-D-fructofuranose 2,6-bisphosphate(4-) -> hydrogenphosphate + D-Fructose 6-phosphate | cytosol | 3.1.3.46 | (FBP1) or (PFKFB4) or (PFKFB1) or (PFKFB3) or (PFKFB2) or (FBP2) | -
UTP:D-fructose-6-phosphate 1-phosphotransferase EC:2.7.1.11 | UTP + D-Fructose 6-phosphate -> proton + UDP + D-Fructose 1,6-bisphosphate | cytosol | 2.7.1.11 | PFKL | 11945275, 4276999
phosphomannomutase | D-Mannose 1-phosphate <-> D-Mannose 6-phosphate | cytosol | 5.4.2.8 | (PMM1) or (PGM2) or (PMM2) | -
mannose-1-phosphate guanylyltransferase (GDP) | proton + GDP + D-Mannose 1-phosphate -> hydrogenphosphate + GDP-alpha-D-mannose(2-) | cytosol | 2.7.7.22 | (GMPPA) or (GMPPA) or (GMPPB) or (GMPPB) | -
GDP-D-mannose dehydratase | GDP-alpha-D-mannose(2-) -> Water + GDP-4-dehydro-6-deoxy-alpha-D-mannose(2-) | cytosol | 4.2.1.47 | GMDS | -
GDP-L-fucose synthase | proton + Nicotinamide adenine dinucleotide phosphate - reduced + GDP-4-dehydro-6-deoxy-alpha-D-mannose(2-) -> Nicotinamide adenine dinucleotide phosphate + GDP-L-fucose(2-) | cytosol | 1.1.1.271 | GFUS | -
GTP:alpha-D-mannose-1-phosphate guanylyltransferase Fructose and mannose metabolism EC:2.7.7.13 | proton + GTP + D-Mannose 1-phosphate <-> Diphosphate + GDP-alpha-D-mannose(2-) | cytosol | 2.7.7.13 | GMPPA or GMPPB | 10025667, 8549746, 9451026
Glycolysis / Glyconeogenesis EC:2.7.1.1 | D-Mannose + ITP(3-) -> proton + IDP(3-) + D-Mannose 6-phosphate | cytosol | 2.7.1.1 | HK1 or HK2 or HK3 | 16906315, 7061426, 7150652, 8717435
Glycolysis / Glyconeogenesis EC:2.7.1.1 | D-Mannose + dATP -> proton + D-Mannose 6-phosphate + dADP | cytosol | 2.7.1.1 | HK1 or HK2 or HK3 | 16906315, 7061426, 7150652, 8717435
RE0864 | ATP + 1-deoxy-1-(N6-lysino)-D-fructose <-> ADP + proton + fructoselysine 3-phosphate | cytosol | - | - | 11016445
RE0875 | ATP + fructoseglycine <-> ADP + proton + fructoseglycine ketone 3-phosphate | cytosol | - | - | 11016445
RE1508 | ATP + D-Mannose 1-phosphate <-> ADP + proton + D-Mannose 1,6-bisphosphate | cytosol | - | - | 10085245
D-Fructose 1-phosphate D-glyceraldehyde-3-phosphate-lyase | D-Fructose 1-phosphate <-> Dihydroxyacetone phosphate + D-Glyceraldehyde | cytosol | 4.1.2.13 | (ALDOA) or (ALDOA) or (ALDOA) or (ALDOB) or (ALDOC) | -
triokinase | ATP + D-Glyceraldehyde -> ADP + proton + Glyceraldehyde 3-phosphate | cytosol | 2.7.1.28 | - | -
hexokinase (D-fructose:ATP) | ATP + D-Fructose -> ADP + proton + D-Fructose 6-phosphate | cytosol | 2.7.1.1 | (GCK) or (GCK) or (HK1) or (HK1) or (HK3) or (HK1) or (HK2) or (GCK) or (HK1) or (HKDC1) or (HK1) | -
ketohexokinase | ATP + D-Fructose -> ADP + proton + D-Fructose 1-phosphate | cytosol | 2.7.1.3 | (KHK) or (KHK) | -
D-sorbitol dehydrogenase (D-fructose producing) | Nicotinamide adenine dinucleotide + D-glucitol -> proton + Nicotinamide adenine dinucleotide - reduced + D-Fructose | cytosol | 1.1.1.14 | SORD | 14965227
Glycolysis / Glyconeogenesis EC:2.7.1.1 | ITP(3-) + D-Fructose -> proton + IDP(3-) + D-Fructose 6-phosphate | cytosol | 2.7.1.1 | HK1 or HK2 or HK3 | 16906315, 7061426, 7150652, 8717435
Glycolysis / Glyconeogenesis EC:2.7.1.1 | dATP + D-Fructose -> proton + dADP + D-Fructose 6-phosphate | cytosol | 2.7.1.1 | HK1 or HK2 or HK3 | 16906315, 7061426, 7150652, 8717435
D-sorbitol reductase | proton + Nicotinamide adenine dinucleotide phosphate - reduced + D-glucose -> Nicotinamide adenine dinucleotide phosphate + D-glucitol | cytosol | 1.1.1.21 | (AKR7A2) or (AKR1A1) or (AKR1B1) or (AKR1A1) | 12071861, 9823300
RE1342 | Nicotinamide adenine dinucleotide + D-glucitol <-> proton + Nicotinamide adenine dinucleotide - reduced + D-glucose | cytosol | 1.1.1.21 | - | 9537432
RE2782 | ATP + D-glucitol <-> ADP + proton + sorbitol 3-phosphate | cytosol | - | - | 2211634

Subsystem: Fructose and mannose metabolism